Amino Acid conjugation

Organism: Homo sapiens
Source: Reactome R-HSA-156587; GO: xenobiotic metabolic process (GO:0006805)

Xenobiotics that contain either a carboxylic group or an aromatic hydroxylamine group are possible substrates for amino acid conjugation. Xenobiotics with a carboxylic group conjugate with an amino group of amino acids such as glycine, taurine and glutamine. The hydroxylamine group conjugates with the carboxylic group of amino acids such as proline and serine. The amino acid is first activated by an aminoacyl-tRNA-synthetase which then reacts with the hydroxylamine group to form a reactive N-ester. N-esters can degrade to form electrophilic nitrenium (R-N+-R') and carbonium (R-C+H2) ions. The pyrolysis product of tryptophan, an N-hydroxy intermediate, can potentially form these reactive electrophilic ions.

Parent pathway: Phase II - Conjugation of compounds
Sub-pathways:
- Conjugation of carboxylic acids

Members (sub-pathways included) (9): ACSM1, ACSM2A, ACSM2B, ACSM4, ACSM5, GLYAT, GLYATL1, GLYATL2, GLYATL3